periplasmic disulfide bond formation

Organism: Escherichia coli K-12 MG1655
Source: EcoCyc 27.1

Identifier: PWY0-1599
Pathway class: Protein Modification
Evidence: experimental
References: PMID 36304570, 15546661

Summary:
The formation of disulfide bonds is an oxidation reaction in which two electrons are removed from a protein. The DsbA-DsbB pathway shown here, harnesses the oxidizing power of membrane quinones for the production of disulfide bonds in periplasmic proteins. Electrons from reduced substrate proteins in the periplasm flow through this pathway via a series of inter and intra-molecular thiol-disulfide exchange reactions before being passed to the membrane quinones and ultimately to the terminal acceptors of aerobic and anaerobic respiration. 

DsbA is a small periplasmic protein with a single redox-active disulfide bond; disulfide bonded DsbA is a strong oxidant and undergoes disulfide exchange with the reduced cysteine residues of numerous substrate proteins. To restore its activity, reduced DsbA is then reoxidized by the inner membrane protein thiol:quinol oxidoreductase, DsbB. DsbB contains two redox active disulfides which are involved in the transfer of electrons from reduced DsbA to ubiquinone (under aerobic conditions) or menaquinone (under anaerobic conditions); the mechanism of DsbB mediated electron transfer remains an area of active research.

Periplasmic proteins which contain more than two cysteines may be misoxidized by the DsbA-DsbB system; the correction of non-native disulfides relies on the action of periplasmic disulfide isomerases DsbC and, to a lesser extent, DsbG (see periplasmic disulfide bond reduction). 

Disulfide bond formation and isomerization in E. coli has been reviewed by [PMID 15546661, 16446111, 19567379, 30761987]. The disulfide proteome has been mapped in the K-12 derived strain Escherichia coli BW25113 and the B strain Escherichia coli [PMID 25664544]. 

Selected related reviews: [PMID 12524212, 18406599, 19634988, 32487747]

Steps:
1. a [DsbB protein] with reduced L-cysteine residues [membrane] + an electron-transfer-related quinone [membrane] => a [DsbB protein] carrying a disulfide bond [membrane] + an electron-transfer-related quinol [membrane] (RXN-20056)
   part of the overall reaction a [disulfide-bond carrier protein] with reduced L-cysteine residues + an electron-transfer-related quinone => a [disulfide-bond carrier protein] carrying a disulfide bond + an electron-transfer-related quinol
   enzyme: protein disulfide oxidase (quinone), encoded by dsbB (b1185); evidence: experimental, PMID 15347648, 9342327
   follows step 2
2. a [DsbA protein] with reduced L-cysteine residues [out] + a [DsbB protein] carrying a disulfide bond [membrane] => a [DsbA protein] carrying a disulfide bond [out] + a [DsbB protein] with reduced L-cysteine residues [membrane] (RXN-20000; location: inner membrane (sensu Gram-negative Bacteria))
   no enzyme is linked to this step in the database
   follows step 3
3. a [DsbA protein] carrying a disulfide bond + a protein dithiol => a [DsbA protein] with reduced L-cysteine residues + a protein disulfide (EC 1.8.4.15; RXN0-7310; location: periplasmic space (sensu Gram-negative Bacteria))
   enzyme: thiol:disulfide oxidoreductase, encoded by dsbA (b3860); evidence: experimental, PMID 1429594, 1934062

Genes (2): dsbB, dsbA
